Drug group: Glasdegib
KEGG drug group DG02912

## Class
Antineoplastic
DG01566  Hedgehog signaling inhibitor

## Members
D10636  Glasdegib (USAN/INN)
D11107  Glasdegib maleate (JAN)  <US>

## Comment
ATC code: L01XJ03
